MNXR133789: alcohol dehydrogenase

Reaction: NADH (MNXM10) + Unknown (MNXM1104963) = 2-deoxy-alpha-D-ribopyranose (MNXM731175) + NAD(+) (MNXM8)
Not balanced or not checked.
Compounds:
- NADH (MNXM10; chebi:57945), C21H27N7O14P2, charge -2, SMILES NC(=O)C1=CN([C@@H]2O[C@H](COP(=O)([O-])OP(=O)([O-])OC[C@H]3O[C@@H](N4C=NC5=C4N=CN=C5N)[C@H](O)[C@@H]3O)[C@@H](O)[C@H]2O)C=CC1
- Unknown (MNXM1104963; sabiorkM:7)
- 2-deoxy-alpha-D-ribopyranose (MNXM731175; chebi:27806), C5H10O4, charge 0, SMILES O[C@@H]1C[C@H](O)[C@H](O)CO1
- NAD(+) (MNXM8; chebi:57540), C21H26N7O14P2, charge -1, SMILES NC(=O)C1=CC=C[N+]([C@@H]2O[C@H](COP(=O)([O-])OP(=O)([O-])OC[C@H]3O[C@@H](N4C=NC5=C4N=CN=C5N)[C@H](O)[C@@H]3O)[C@@H](O)[C@H]2O)=C1
EC numbers: 1.1.1.1 (alcohol dehydrogenase)

The same reaction in each source database:
- SABIO-RK 9548: NAD+ + 2-Deoxy-D-ribose = Unknown + NADH + H+
